Organism: Dinoroseobacter shibae (strain DSM 16493 / NCIMB 14021 / DFL 12)

Sub-pathway: D-alanine from L-alanine
Step 1 of 1: Alanine racemase, gene alr (Dshi_2378), UniProt A8LRT3, EC 5.1.1.1
  L-alanine = D-alanine [RHEA:20249]
  Cofactors: pyridoxal 5'-phosphate
  Evidence for the pathway: by sequence model

Pathway: D-alanine biosynthesis (amino-acid biosynthesis) in Dinoroseobacter shibae (strain DSM 16493 / NCIMB 14021 / DFL 12).
